Possible Homo sapiens genes, matched automatically to the figure's text: MAP2K1, MAP2K2, EGFR, CREB3L2, CREB3, CREB3L3, ATF1, CREB3L4, S100P, NFKB1, AGER, PTGER4, CREB5, ATF2, CREB1, CREB3L1, MAPK3, MAPK1, CREM

Caption: Model showing PGE2/EP4/CREB/S100P signaling in a feedback regulatory loop.
Paper: The induction of S100p expression by the Prostaglandin E2 (PGE2)/EP4 receptor signaling pathway in colon cancer cells. Anupama Chandramouli, et al. Cancer Biol Ther. 2010 Nov 15;10(10):1056-1066. PMC3047097, Figure 6
Pathway figure: Model showing PGE2/EP4/CREB/S100P signaling in a feedback regulatory loop
